Source: MetaCyc pathway diagram

Processes:
1. raffinose + galactinol <=> myo-inositol + stachyose
   catalysed by: STS (inhibited by Zn2+, Fe2+, Cu2+, Mn2+, myo-inositol, D-ononitol); stachyose synthase (inhibited by Mg2+, Mn2+, Co2+, Hg2+, Ni2+, Ag+, Zn2+, Cu2+, Ca2+, myo-inositol, melibiose); STS; ajugose synthase [multifunctional] (inhibited by myo-inositol)
2. myo-inositol + UDP-α-D-galactose => UDP + H+ + galactinol
   catalysed by: galactinol synthase / fagopyritol synthase (needs or is activated by Mn2+); galactinol synthase (needs or is activated by L-dithiothreitol, Mn2+); galactinol synthase; fagopyranosyl synthase / galactinol synthase
3. galactinol + sucrose => myo-inositol + raffinose
   catalysed by: raffinose synthase (inhibited by Zn2+, Hg2+, Al3+, Ag+, Mn2+); galactosyltransferase / raffinose synthase (inhibited by Ni2+, 1,5-dideoxy-1,5-imino-D-galactitol, myo-inositol)

Pathway name: stachyose biosynthesis

Identifier: PWY-5337
